Pathway figure: Hypothetical sequentially coupled transduction pathway leading to the activation of VRAC by hypotonicity-induced cell swelling
Paper: The Volume-Regulated Anion Channel in Glioblastoma. Martino Caramia, et al. Cancers (Basel). 2019 Mar;11(3):307. PMC6468384, F2
Text mining of the figure suggests these Homo sapiens genes: ACTA2, DGKK, DGKA, ACTG1, ACTG2, DGKI, PLCB2, PLCB3, PLCB4, DGKB, DGKG, DGKH, ACTA1, DGKZ, ACTB, ACTC1, PLCD3, PLCB1, PLCE1, RAC2, PLCG2, DGKQ, PLCD1, PLCG1, DGKE, DGKD, PLCD4, PLCZ1, RHOG, RAC1, RAC3

Caption: Hypothetical sequentially coupled transduction pathway leading to the activation of VRAC by hypotonicity-induced cell swelling. PLC, phospholipase C; PIP2, phosphatidylinositol bisphosphate; IP3, inositol trisphosphate; DAG, diacylglycerol; DGK, DAG kinase; PA, phosphatidic acid. Rac, small signaling G protein, member of Rho family of GTPases.
